Organism: Homo sapiens
Source: DisGeNet, disease

Members (4):
- IDH1, IDH2, PTH1R, PTPN11

Category: Enchondromatosis